N-Acetyl-beta-D-glucosaminide
KEGG compound C03518
Also called: N-Acetyl-beta-D-glucosaminyl-R

[Properties]
* Formula: C8H14NO6R

[Reactions]
* UDP-alpha-D-galactose + N-Acetyl-beta-D-glucosaminide <=> UDP + 1,3-beta-D-Galactosyl-N-acetyl-D-glucosaminyl-R (R11714, EC 2.4.1.86)

[Comment]
* Generic compound in reaction hierarchy

[Cross-references]
* PubChem: 6327
